Text mining of the figure suggests these Homo sapiens genes: CD28, MTOR, MYC, HIF1A, CD36
Text mining of the figure suggests these Mus musculus genes: Cd28, Mtor, Myc, Hif1a, Cd36

Caption: Cellular metabolism during T cells activation. During activation T cells convert glucose to lactate. This process is managed by the expression of glucose transporter 1 (Glut1). T-cell receptor (TCR) and CD28 increase the production of Glut 1 and through PI3K-Akt pathway Glut1 moves to T cell surface. Also, AAs enter leukocytes through glutamine transporters, and intracellular activate mTORC1 leading to the regulation of T cells. Finally, FAs diffuse across the plasma membrane or transport by FAT or CD36 receptors into the cytosol and inside the cell they ender TCA cycle.
Paper: Fasting mimicking diets: A literature review of their impact on inflammatory arthritis. Aliki I. Venetsanopoulou, et al. Mediterr J Rheumatol. 2019 Dec;30(4):201-206. PMC7241659, F1
Pathway figure: Cellular metabolism during T cells activation
